Cltc (MGI:MGI:2388633)
Organism: Mus musculus
Type: Gene Ontology causal activity model

Annotated activities:
- Cltc has double-stranded RNA binding [sequence orthology: PMID 21266579]
- Cltc acts causally upstream of or within mitotic spindle assembly [sequence orthology: PMID 18548008]
- Cltc has protein binding; input Gpr107 [physical interaction: PMID 24849652]
- Cltc has protein binding; input Dnm1; occurs in retina [physical interaction: PMID 23746204]
Other statements:
- Cltc (located in clathrin-coated pit) [direct assay: PMID 26437238]
- Cltc (located in mitochondrion (part of brain)) [high throughput direct assay: PMID 14651853]
- Cltc (located in mitochondrion (part of heart)) [high throughput direct assay: PMID 14651853]
- Cltc (located in mitochondrion (part of liver)) [high throughput direct assay: PMID 14651853]
- Cltc (located in mitochondrion (part of metanephros)) [high throughput direct assay: PMID 14651853]
- Cltc (part of Myb complex) [sequence orthology: PMID 18548008]
- Cltc (part of membrane coat) [direct assay: PMID 11879655]
- Cltc (part of protein-containing complex) [sequence orthology: PMID 21266579]